Sulindac metabolic pathway
Organism: Rattus norvegicus. WikiPathways WP2541.
Classified as: xenobiotic metabolic pathway; classic metabolic pathway

Metabolism of sulindac involves various enzymes. The two isomers sulindac-S and sulindac-R are converted by different enzymes.

How the pathway is wired (the order is not curated; it follows the arrows of the diagram):
1. Sulindac-S => Sulindac sulfide (catalysed by MsrA)
2. Sulindac sulfide => Sulindac-R (catalysed by FMO)
3. Sulindac-R => Sulindac sulfone (catalysed by (CYP1A1, CYP1A2))
4. Sulindac-R => Sulindac sulfide (catalysed by (MsrB2, MsrB3))

Members (5): Cyp1a1, Msrb2, Msra, Msrb3, Cyp1a2

Compounds: Sulindac sulfide, Sulindac-S, Sulindac-R, Sulindac sulfone

Notes on components:
- Sulindac sulfone: The structure for the sulfone in the paper is inconsistent with the entries in ChemSpider and PubChem; I assume the paper made typographic errors.
References:
- Brunell D et al. (2011) Studies on the metabolism and biological activity of the epimers of sulindac. Drug Metab Dispos. PMID 21383205